MNXR168112: reaction in the MetaNetX namespace

Reaction: reduced [NADPH--hemoprotein reductase] + all-trans-retinol + O2 = oxidized [NADPH--hemoprotein reductase] + all-trans-retinal + 2 H2O
Not balanced or not checked.
Compounds:
- reduced [NADPH--hemoprotein reductase] (MNXM1090405; rheaG:11964)
- all-trans-retinol (MNXM1363773; chebi:17336), C20H30O, charge 0, SMILES CC1=C(/C=C/C(C)=C/C=C/C(C)=C/CO)C(C)(C)CCC1
- O2 (MNXM735438; chebi:15379), O2, charge 0, SMILES O=O
- oxidized [NADPH--hemoprotein reductase] (MNXM1090406; rheaG:11965)
- all-trans-retinal (MNXM1364167; chebi:17898), C20H28O, charge 0, SMILES CC1=C(/C=C/C(C)=C/C=C/C(C)=C/C=O)C(C)(C)CCC1
- H2O (WATER; mnx:WATER), H2O, charge 0, SMILES [H]O[H]

The same reaction in each source database:
- Rhea 42092: all-trans-retinol + reduced [NADPH--hemoprotein reductase] + O2 = all-trans-retinal + oxidized [NADPH--hemoprotein reductase] + 2 H2O + H(+)
